MNXR161253: Phospholipid: diacylglycerol acyltransferase (16:1(9Z)/20:5(5Z,8Z,11Z,14Z,17Z)/22:6(4Z,7Z,10Z,13Z,16Z,19Z))

Reaction: 1,2-Diacyl-sn-glycerol(16:1(9Z)/20:5(5Z,8Z,11Z,14Z,17Z)) (MNXM1091529) + Phosphatidylethanolamine(16:1(9Z)/22:6(4Z,7Z,10Z,13Z,16Z,19Z)) (MNXM1093864) = Triacylglycerol (16:1(9Z)/20:5(5Z,8Z,11Z,14Z,17Z)/22:6(4Z,7Z,10Z,13Z,16Z,19Z)) (MNXM1094211) + a 1-acyl-sn-glycero-3-phosphoethanolamine (n-C16:1) (MNXM6601)
Not balanced or not checked.
Compounds:
- 1,2-Diacyl-sn-glycerol(16:1(9Z)/20:5(5Z,8Z,11Z,14Z,17Z)) (MNXM1091529; biggM:12dgr1619Z205n3)
- Phosphatidylethanolamine(16:1(9Z)/22:6(4Z,7Z,10Z,13Z,16Z,19Z)) (MNXM1093864; biggM:pe1619Z226n3)
- Triacylglycerol (16:1(9Z)/20:5(5Z,8Z,11Z,14Z,17Z)/22:6(4Z,7Z,10Z,13Z,16Z,19Z)) (MNXM1094211; biggM:tag1619Z205n3226n3)
- a 1-acyl-sn-glycero-3-phosphoethanolamine (n-C16:1) (MNXM6601; metacycM:CPD0-2151), C21H42NO7P, charge 0, SMILES CCCCCCCCC=CCCCCCC(=O)OC[C@@H](O)COP(=O)([O-])OCC[NH3+]

The same reaction in each source database:
- BiGG PLDAGAT_HDE_EPA_DHA_PE_11_c (Phospholipid: diacylglycerol acyltransferase (16:1(9Z)/20:5(5Z,8Z,11Z,14Z,17Z)/22:6(4Z,7Z,10Z,13Z,16Z,19Z))): 1-Acyl-sn-glycero-3-phosphoethanolamine (n-C16:1) + Triacylglycerol (16:1(9Z)/20:5(5Z,8Z,11Z,14Z,17Z)/22:6(4Z,7Z,10Z,13Z,16Z,19Z)) = 1,2-Diacyl-sn-glycerol(16:1(9Z)/20:5(5Z,8Z,11Z,14Z,17Z)) + Phosphatidylethanolamine(16:1(9Z)/22:6(4Z,7Z,10Z,13Z,16Z,19Z))
